MNXR170519: reaction in the MetaNetX namespace

Reaction: reduced [NADPH--hemoprotein reductase] + cucurbitadienol + O2 = oxidized [NADPH--hemoprotein reductase] + 11-hydroxycucurbitadienol + H2O
Not balanced or not checked.
Compounds:
- reduced [NADPH--hemoprotein reductase] (MNXM1090405; rheaG:11964)
- cucurbitadienol (MNXM5105; chebi:62456), C30H50O, charge 0, SMILES CC(C)=CCC[C@@H](C)[C@H]1CC[C@@]2(C)[C@@H]3CC=C4[C@@H](CC[C@H](O)C4(C)C)[C@]3(C)CC[C@]12C
- O2 (MNXM735438; chebi:15379), O2, charge 0, SMILES O=O
- oxidized [NADPH--hemoprotein reductase] (MNXM1090406; rheaG:11965)
- 11-hydroxycucurbitadienol (MNXM745666; chebi:138972), C30H50O2, charge 0, SMILES CC(C)=CCC[C@@H](C)[C@H]1CC[C@@]2(C)[C@@H]3CC=C4[C@@H](CC[C@H](O)C4(C)C)[C@]3(C)[C@H](O)C[C@]12C
- H2O (WATER; mnx:WATER), H2O, charge 0, SMILES [H]O[H]

The same reaction in each source database:
- Rhea 55512: cucurbitadienol + reduced [NADPH--hemoprotein reductase] + O2 = 11-hydroxycucurbitadienol + oxidized [NADPH--hemoprotein reductase] + H2O + H(+)
